Curated chemical-gene interactions, Comparative Toxicogenomics Database
Organism: Danio rerio

The compound results in increased expression of mRNA:
- apaf1, mt-atp6, baxa, bcl2a, casp3a, cat, cpt1b, gpx1a, mt-nd1, sod1, sod2, tp53 (PMID 20965546)
- bbc3, c3a.1, casp3a, casp9, cxcl18b, ifnphi1, nos2a (PMID 21316461)
- bdnf, fosab (PMID 29626809)

The compound results in increased expression of protein:
- bdnf (PMID 29626809)
- cat (PMID 28407539)

The compound results in increased activity of protein:
- casp3a, cat (PMID 21840035)

The compound results in decreased expression of mRNA:
- ogg1 (PMID 21840035)

Interactions in context:
- the compound binds to and results in increased activity of ESR2B protein (PMID 33049310)
- the compound binds to and results in increased activity of PPARG protein (PMID 33049310)

Effects on cell and tissue processes:
- the compound results in increased glutathione derivative biosynthetic process, in Tissues (PMID 28407539)
- the compound results in increased lipid oxidation, in Tissues (PMID 28407539)
- [the compound results in increased lipid oxidation] which results in increased abundance of Malondialdehyde, in Tissues (PMID 28407539)
- the compound results in increased negative regulation of superoxide dismutase activity, in Tissues (PMID 28407539)
- the compound results in increased positive regulation of apoptotic process, in Embryonic Structures, Eye (PMID 28407539)
- the compound results in increased positive regulation of apoptotic process, in Embryonic Structures, Brain (PMID 28407539)
- the compound results in increased positive regulation of apoptotic process, in Embryonic Structures, Liver (PMID 28407539)
- the compound results in increased positive regulation of apoptotic process, in Embryonic Structures, Tail (PMID 28407539)
- the compound results in increased positive regulation of apoptotic process, in Embryonic Structures, Intestines (PMID 28407539)
- [Chlorpyrifos results in increased response to toxic substance] which results in increased susceptibility to the compound, in Tissues (PMID 28407539)
- the compound results in increased response to toxic substance, in Tissues (PMID 28407539)
- [the compound results in increased response to toxic substance] which results in increased susceptibility to Chlorpyrifos, in Tissues (PMID 28407539)

Compound: cypermethrin (MeSH C017160)
